Set: BREAKFIELD_PREDICTED_ATH-MIR156C
Species: Arabidopsis thaliana
Database: PlantGSEA
Description: Predicted targets of ath-miR156c according to Breakfield et al., Genome Research 2011.
Collection: other

Genes (19):
SPL4, SPL13A, AT2G46850, MIR156f, SPL11, AT3G28690, AT1G69170, SPL2, SPL10, AT1G62305, SPL13B, AT2G21840, SPL3, MIR156e, MIR156g, SPL9, SPL5, MIR156d, SPL15
